Reaction: UDP (MNXM1102128) + H(+) (MNXM1) + core 1 (MNXM730672) = UDP-alpha-D-galactose (MNXM1104754) + a Tn antigen (MNXM739754)
Mass and charge balanced.
Compounds:
- UDP (MNXM1102128; chebi:58223), C9H11N2O12P2, charge -3, SMILES O=C1C=CN([C@@H]2O[C@H](COP(=O)([O-])OP(=O)([O-])[O-])[C@@H](O)[C@H]2O)C(=O)N1
- H(+) (MNXM1; mnx:PROTON), H, charge 1, SMILES [H+]
- core 1 (MNXM730672; metacycM:Core1), C17H27N2O12*3, charge 0, SMILES [*]N[C@H](C([*])=O)C([*])O[C@H]1O[C@H](CO)[C@H](O)[C@H](O[C@@H]2O[C@H](CO)[C@H](O)[C@H](O)[C@H]2O)[C@H]1NC(C)=O
- UDP-alpha-D-galactose (MNXM1104754; chebi:66914), C15H22N2O17P2, charge -2, SMILES O=C1C=CN([C@@H]2O[C@H](COP(=O)([O-])OP(=O)([O-])O[C@H]3O[C@H](CO)[C@H](O)[C@H](O)[C@H]3O)[C@@H](O)[C@H]2O)C(=O)N1
- a Tn antigen (MNXM739754; metacycM:D-Gal-NAc--Glycoproteins), C11H17N2O7*3, charge 0, SMILES [*]N[C@H](C([*])=O)C([*])O[C@H]1O[C@H](CO)[C@H](O)[C@H](O)[C@H]1NC(C)=O

The same reaction in each source database:
- MetaCyc: UDP-alpha-D-galactose + a Tn antigen => core 1 + UDP + H+

Names: N-acetylgalactosaminide beta-1,3-galactosyltransferase
EC numbers: 2.4.1.122 (N-acetylgalactosaminide beta-1,3-galactosyltransferase)
Source identifiers: MetaCyc 2.4.1.122-RXN
MetaNetX MNXR115090
